Pathway figure: Basal ganglia model
Paper: The role of dopamine in risk taking: a specific look at Parkinson’s disease and gambling. Crystal A. Clark, et al. Front Behav Neurosci. 2014;8:196. PMC4038955, F2
Text mining of the figure suggests these Homo sapiens genes: RTN4, GYPE, GPI

Caption: Basal ganglia model. A possible model whereby basal ganglia compute the utility of gains and losses via two segregated pathways in the corticostriato-thalamocortical circuit. Striatal output neurons of the direct pathway express D1 receptors and project to the internal globus pallidus (GPi) and the substantia nigra pars reticulata (SNr), and has an action selection effect on cerebral cortex. Striatal output neurons in the indirect pathway express D2 receptors and reduce the tonic inhibition of the external globus pallidus (GPe) on the GPi/SNr, which leads to action inhibition in the cortex. D1 receptors respond mainly to phasic (high concentration) dopamine signaling due to their low affinity for dopamine. D2 receptors have high affinity for dopamine and respond to lower tonic dopamine levels. Excitatory projections in green, inhibitory in red.
